choline biosynthesis II

Organism: Arabidopsis thaliana
Source: AraCyc 15.0

Steps:
1. S-adenosyl-L-methionine + ethanolamine => H+ + N-monomethylethanolamine + S-adenosyl-L-homocysteine (EC 2.1.1; RXN-5761)
   no enzyme is linked to this step in the database
2. S-adenosyl-L-methionine + N-monomethylethanolamine => H+ + N-dimethylethanolamine + S-adenosyl-L-homocysteine (EC 2.1.1; RXN-5762)
   no enzyme is linked to this step in the database
3. S-adenosyl-L-methionine + N-dimethylethanolamine => H+ + choline + S-adenosyl-L-homocysteine (EC 2.1.1; RXN-5763)
   no enzyme is linked to this step in the database

Identifier: PWY-3542
Pathway class: Choline Biosynthesis
Linked pathways: ethanolamine -> choline biosynthesis I
Evidence: curator inference

Summary:
Supporting evidence for this pathway in Arabidopsis thaliana col: This pathway is on the list of Ubiquitous Plant Pathways, which includes pathways that are thought to be present in all or most land plants. 

Summary from MetaCyc:

General Background

Choline is a fundamental metabolite in plants because of its contribution to the synthesis of the membrane phospholipid phosphatidylcholine, which accounts for 40 to 60% of lipids in non-plastid plant membranes [PMID 12215503]. Choline is also a precursor for the formation of glycine betaine (glycine betaine biosynthesis III (plants)) in certain plants such as spinach, where this osmoprotectant is accumulated and confers also tolerance to salinity, drought, and other environmental stresses. In addition choline has been recognized as an essential nutrient for humans [PMID 11481443].

The choline biosynthetic pathway enables plants to decouple choline synthesis from lipid metabolism (Kennedy pathway - diacylglycerol and triacylglycerol biosynthesis) and provides them with the metabolic flexibility to adapt to environmental conditions where large and variable amounts of choline are beneficial for survival [PMID 11461929].

About This Pathway

The first step in choline biosynthesis is the direct decarboxylation of serine to ethanolamine [PMID 11461929], which is catalyzed by a serine decarboxylase unique to plants [PMID 14634155]. Ethanolamine is widely recognized as the entrance compound to choline biosynthesis. 

The synthesis of choline from ethanolamine may take place at three parallel pathways, where three consecutive N-methylation steps are carried out either on free bases, phospho-bases, or phosphatidyl-bases [PMID 11481443].

The N-methylation of free base intermediates has been demonstrated in crude extracts of castor bean (Ricinus communis) endosperm tissue. In this nutritive tissue the first methylation step appears to favor ethanolamine over phosphoethanolamine, which was thought to be the key substrate for further metabolic steps in the plant's choline/phosphocholine biosynthesis. The resulting monomethylethanolamine (MMEta) is than converted partially to dimethylethanolamine (DMEta) or phosphorylated to phosphomonomethylethanolamine (PMMEta). The DMEta is again partitioned between methylation to choline (Cho) and phosphorylation to phosphodimethylethanolamine (PDMEta). Taken together, it has been demonstrated that N-methylation in castor bean takes part on two different levels of intermediates, the free base laevel to produce choline (Cho) and the phospho-base level to generate phosphocholine (P-Cho).

The metabolic fate of the end products of those two pathways is different. Free choline accumulates in a major sequestered pool, and is more or less inaccessible for phosphatidylcholin biosynthesis. In contrast, phosphocholin is decidedly involved in this pathway supported by a high in vitro activity of the nucleotide (CDP) pathway as found in castor bean endosperm. Although the rate and direction of choline recycling still remains to be investigated, the extractable enzyme activities acting on different intermediate levels indicated a well developed capability of this plant to work efficiently with small, highly regulated pools.
